microRNA: mmu-miR-344b-3p
Species: Mus musculus
Database: miRTarBase
Content: experimentally tested microRNA to target interactions; genes are those of the organism named

Weak evidence from HITS-CLIP, PMID 21258322 (3):
Hltf, Nkain3, Thrb

Weak evidence from HITS-CLIP, PMID 23142080 (3):
Arhgap36, Tfap2b, Sh3rf3

Weak evidence from HITS-CLIP, PMID 23597149 (1):
Ppp1r1c

Weak evidence from HITS-CLIP, PMID 25083871 (8):
4930563E22Rik Gid4 Krtap9-20 Rlig1 Syne1 Tbc1d24 Ubn2 Ybey
